TRMT6 (tRNA methyltransferase 6 homolog (S. cerevisiae))
Signalling relations curated in SPIKE. Organism: Homo sapiens.

- Upstream: ATR regulates (effect not stated) TRMT6 by phosphorylation. Stokes et al (Comb Lab) [Stokes 2007, PMID 18077418]
- Upstream: ATM regulates (effect not stated) TRMT6 by phosphorylation [Matsuoka 2007, PMID 17525332]
- Interacts with: TRMT61A (IP) [PMID 16043508]